Kctd2 (MGI:MGI:1917632)
GO-CAM causal activity model. Organism: Mus musculus.

Annotated activities:
- Kctd2 has protein-containing complex binding [sequence orthology: PMID 23209302]